Equation: tuberculosinyl diphosphate + H2O = (13S)-edaxadiene + diphosphate
Left side:
- tuberculosinyl diphosphate [tuberculosinyl diphosphate(3−)]: CHEBI:58822; formula C20H33O7P2, charge -3; SMILES C/C(=C\COP(=O)([O-])OP(=O)([O-])[O-])CC[C@@]1(C)[C@@H]2CCCC(C)(C)C2=CC[C@@H]1C
- H2O [water]: CHEBI:15377; formula H2O, charge 0; SMILES O
Right side:
- (13S)-edaxadiene: CHEBI:63180; formula C20H34O, charge 0; SMILES C=C[C@@](C)(O)CC[C@@]1(C)[C@@H]2CCCC(C)(C)C2=CC[C@@H]1C
- diphosphate [diphosphate(3−)]: CHEBI:33019; formula HO7P2, charge -3; SMILES O=P([O-])([O-])OP(=O)([O-])O
Reaction SMILES (left to right): [H][C@@]12CCCC(C)(C)C1=CC[C@H](C)[C@@]2(C)CC/C(C)=C/COP(=O)([O-])OP(=O)([O-])[O-].[H]O[H]>>[H][C@@]12CCCC(C)(C)C1=CC[C@H](C)[C@@]2(C)CC[C@](C)(O)C=C.O=P([O-])([O-])OP(=O)([O-])O
Status: approved, chemically balanced.

Enzymes curated in Swiss-Prot (2 proteins, 2 organisms):
- Mycobacterium tuberculosis (strain ATCC 25618 / H37Rv): Rv3378c (P9WJ61; experimental; PMID:21228491, PMID:24475925)
- Mycobacterium tuberculosis (strain CDC 1551 / Oshkosh): MT3488 (P9WJ60; by similarity)

Literature: PMID:24475925, PMID:21290071, PMID:21228491

Enzyme classification: EC 2.5.1.153, adenosine tuberculosinyltransferase
Cross-references: MetaCyc RXN-12814; KEGG R09829
Rhea entry RHEA:31791.
